1,3-beta-D-Xylan
KEGG compound C00938

## Properties
* Formula: (C5H8O5)n

## Cross-references
* PubChem: 4190
* ChEBI: 532
